A human gene variant entry

Variations
mutations; OmimVar: 138450

Networks
Glycine, serine and arginine metabolism (nt06033)

Diseases
Neurodevelopmental disorder with cardiomyopathy, spasticity, and brain abnormalities (H02918)

Name of this variant: SHMT2 deficiency
KEGG variant 6472v1, Homo sapiens
Type: Loss of function
Gene: SHMT2  serine hydroxymethyltransferase 2

References
Garcia-Cazorla A et al. Impairment of the mitochondrial one-carbon metabolism enzyme SHMT2 causes a novel brain and heart developmental syndrome. Acta Neuropathol 140:971-975 (2020) doi:10.1007/s00401-020-02223-w
